Akt complex

Organism: Homo sapiens

Reactions it takes part in
PI3K => Akt complex
Akt complex => Serine/threonine-protein kinase mTOR

Regulation
PI3K complex activates (+) Akt complex

Subunits
RAC-alpha serine/threonine-protein kinase (AKT1, UniProt P31749), EC 2.7.11.1. AKT1 is one of 3 closely related serine/threonine-protein kinases (AKT1, AKT2 and AKT3) called the AKT kinase, and which regulate many processes including metabolism, proliferation, cell survival, growth and angiogenesis. This is mediated through serine and/or threonine phosphorylation of a range of downstream substrates. Over 100 substrate candidates have been reported so far, but for most of them, no isoform specificity has been reported. AKT is responsible of the regulation of glucose uptake by mediating insulin-induced translocation of the SLC2A4/GLUT4 glucose transporter to the cell surface. Phosphorylation of PTPN1 at 'Ser-50' negatively modulates its phosphatase activity preventing dephosphorylation of the insulin receptor and the attenuation of insulin signaling. Phosphorylation of TBC1D4 triggers the binding of this effector to inhibitory 14-3-3 proteins, which is required for insulin-stimulated glucose transport. AKT regulates also the storage of glucose in the form of glycogen by phosphorylating GSK3A at 'Ser-21' and GSK3B at 'Ser-9', resulting in inhibition of its kinase activity. Phosphorylation of GSK3 isoforms by AKT is also thought to be one mechanism by which cell proliferation is driven. AKT regulates also cell survival via the phosphorylation of MAP3K5 (apoptosis signal-related kinase). Phosphorylation of 'Ser-83' decreases MAP3K5 kinase activity stimulated by oxidative stress and thereby prevents apoptosis. AKT mediates insulin-stimulated protein synthesis by phosphorylating TSC2 at 'Ser-939' and 'Thr-1462', thereby activating mTORC1 signaling and leading to both phosphorylation of 4E-BP1 and in activation of RPS6KB1. AKT is involved in the phosphorylation of members of the FOXO factors (Forkhead family of transcription factors), leading to binding of 14-3-3 proteins and cytoplasmic localization. In particular, FOXO1 is phosphorylated at 'Thr-24', 'Ser-256' and 'Ser-319'. FOXO3 and FOXO4 are phosphorylated on equivalent sites. AKT has an important role in the regulation of NF-kappa-B-dependent gene transcription and positively regulates the activity of CREB1 (cyclic AMP (cAMP)-response element binding protein). The phosphorylation of CREB1 induces the binding of accessory proteins that are necessary for the transcription of pro-survival genes such as BCL2 and MCL1. AKT phosphorylates 'Ser-454' on ATP citrate lyase (ACLY), thereby potentially regulating ACLY activity and fatty acid synthesis. Activates the 3B isoform of cyclic nucleotide phosphodiesterase (PDE3B) via phosphorylation of 'Ser-273', resulting in reduced cyclic AMP levels and inhibition of lipolysis. Phosphorylates PIKFYVE on 'Ser-318', which results in increased PI(3)P-5 activity. The Rho GTPase-activating protein DLC1 is another substrate and its phosphorylation is implicated in the regulation cell proliferation and cell growth. AKT plays a role as key modulator of the AKT-mTOR signaling pathway controlling the tempo of the process of newborn neurons integration during adult neurogenesis, including correct neuron positioning, dendritic development and synapse formation. Signals downstream of phosphatidylinositol 3-kinase (PI(3)K) to mediate the effects of various growth factors such as platelet-derived growth factor (PDGF), epidermal growth factor (EGF), insulin and insulin-like growth factor I (IGF-I). AKT mediates the antiapoptotic effects of IGF-I. Essential for the SPATA13-mediated regulation of cell migration and adhesion assembly and disassembly. May be involved in the regulation of the placental development. Phosphorylates STK4/MST1 at 'Thr-120' and 'Thr-387' leading to inhibition of its: kinase activity, nuclear translocation, autophosphorylation and ability to phosphorylate FOXO3. Phosphorylates STK3/MST2 at 'Thr-117' and 'Thr-384' leading to inhibition of its: cleavage, kinase activity, autophosphorylation at Thr-180, binding to RASSF1 and nuclear translocation. Phosphorylates SRPK2 and enhances its kinase activity towards SRSF2 and ACIN1 and promotes its nuclear translocation. Phosphorylates RAF1 at 'Ser-259' and negatively regulates its activity. Phosphorylation of BAD stimulates its pro-apoptotic activity. Phosphorylates KAT6A at 'Thr-369' and this phosphorylation inhibits the interaction of KAT6A with PML and negatively regulates its acetylation activity towards p53/TP53.
RAC-beta serine/threonine-protein kinase (AKT2, UniProt P31751), EC 2.7.11.1. General protein kinase capable of phosphorylating several known proteins
RAC-gamma serine/threonine-protein kinase (AKT3, UniProt Q9Y243), EC 2.7.11.1. IGF-1 leads to the activation of AKT3, which may play a role in regulating cell survival. Capable of phosphorylating several known proteins. Truncated isoform 2/PKB gamma 1 without the second serine phosphorylation site could still be stimulated but to a lesser extent